phosphatidylcholine biosynthesis VI (MetaCyc pathway; reactions matched in BKMS-react)

- phosphatidylcholine synthase (EC 2.7.8.24): CDP-diacylglycerol + choline = CMP + phosphatidylcholine
   note: natural substrates, generic
   ids: KEGG R05794; MetaCyc 2.7.8.24-RXN; BRENDA BR37018
Gene names in square brackets are Swiss-Prot proteins with that EC number.